L-ascorbate degradation in Shigella dysenteriae serotype 1 (strain Sd197)

Class: Cofactor degradation

Sub-pathway: D-xylulose 5-phosphate from L-ascorbate
Step 1 of 4: Probable L-ascorbate-6-phosphate lactonase UlaG, gene ulaG (SDY_4361), UniProt Q328K5, EC 3.1.1.-
  L-ascorbate 6-phosphate + H2O = 3-dehydro-L-gulonate 6-phosphate [RHEA:28803]
  Cofactors: a divalent metal cation
  Location: Cytoplasm
  Evidence for the pathway: by sequence model
Step 2 of 4: 3-keto-L-gulonate-6-phosphate decarboxylase UlaD, gene ulaD (SDY_4365), UniProt Q328K1, EC 4.1.1.85
  3-dehydro-L-gulonate 6-phosphate + H(+) = L-xylulose 5-phosphate + CO2 [RHEA:14353]
  Cofactors: Mg(2+)
  Function: Catalyzes the decarboxylation of 3-keto-L-gulonate-6-P into L-xylulose-5-P. Is involved in the anaerobic L-ascorbate utilization.
  Evidence for the pathway: by sequence model
Step 3 of 4: Putative L-ribulose-5-phosphate 3-epimerase UlaE, gene ulaE (SDY_4366), UniProt P0C1B2, EC 5.1.3.22
  L-ribulose 5-phosphate = L-xylulose 5-phosphate [RHEA:18497]
  Function: Catalyzes the isomerization of L-xylulose-5-phosphate to L-ribulose-5-phosphate. Is involved in the anaerobic L-ascorbate utilization.
  Evidence for the pathway: by sequence model
Step 4 of 4: L-ribulose-5-phosphate 4-epimerase UlaF, gene ulaF (SDY_4367), UniProt Q328K0, EC 5.1.3.4
  L-ribulose 5-phosphate = D-xylulose 5-phosphate [RHEA:22368]
  Cofactors: Zn(2+)
  Evidence for the pathway: by sequence model
